COPA: pathway-derived functional interactions
Reactome functional interaction network. Organism: Homo sapiens.

COPA is acted on by [activation, same complex, shared input] ARFGAP3, KDELR1.
COPA is acted on by [activation] ARAP1, ARAP2, ARHGAP5, ARHGAP6, ASAP1, CHN1, GPLD1.
COPA is acted on by [expression control] ATF1.
COPA is functionally linked, without direction, to [activation, inhibition, same complex, shared input] ARFGAP1.
COPA is functionally linked, without direction, to [same complex, shared input] ACTR10, ACTR1A, ANK1, ANK2, ANK3, ARF4, ARFGAP2, BET1, BET1L, BNIP1, CAPZA1, CAPZA2, CAPZA3, CAPZB, CD4, CD55, CD59, CENPE, COG1, COG2, COG3, COG4, COG5, COG6, COG7, COG8, DCTN1, DCTN2, DCTN3, DCTN4, DCTN5, DCTN6, DYNC1H1, DYNC1I1, DYNC1I2, DYNC1LI1, DYNC1LI2, DYNLL1, DYNLL2, FOLR1, GBF1, GOLGA2, GOLGB1, GORASP1, GOSR1, GOSR2, INS, KDELR2, KDELR3, KIF11, KIF15, KIF18A, KIF22, KIF23, KIF26A, KIF2A, KIF2B, KIF2C, KIF3A, KIF3B, KIF3C, KIF4A, KIF4B, KIF5A, KIFAP3, KLC1, KLC2, NBAS, RAB1B, RACGAP1, RINT1, SEC22B, SPTA1, SPTAN1, SPTB, SPTBN1, SPTBN2, SPTBN4, SPTBN5, STX18, STX5, SURF4, TMED10, TMED2, TMED3, TMED7, TMED9, TMEM115, USE1, USO1, YKT6, ZW10.
COPA is functionally linked, without direction, to [same complex] ARCN1, CLTA, CLTB, COPB1, COPB2, COPE, COPG1, COPG2, COPZ1, COPZ2.
COPA is functionally linked, without direction, to [same reaction] NCF2.
COPA is inhibited by (-) [inhibition, same complex, shared input] ARF1.
COPA is inhibited by (-) [inhibition] GGA3.